Pathway figure: RhoA regulates phosphorylation of myosin light chain
Paper: Inhibition of RhoA Signaling with Increased Bves in Trabecular Meshwork Cells. Patricia K. Russ, et al. Invest Ophthalmol Vis Sci. 2010 Jan;51(1):223-230. PMC2857412, F1
Candidate Homo sapiens genes, from OCR of the figure and alias matching: RHOA, ROCK2, ROCK1, TJP1, ARHGEF2, SLC2A4RG

Caption: RhoA regulates phosphorylation of myosin light chain. Activation of RhoA leads to increased levels of phosphorylated myosin light chain and is associated with increased cellular contraction (see pathway on the left). GEF-H1 activates RhoA by exchanging GDP with GTP to activate RhoA, which in turn activates ROCK, a serine-threonine kinase, which leads to phosphorylation and inactivation of myosin phosphatase and subsequent accumulation of MLC-p. MLC-p is associated with cellular contraction. Tight junctions (TJs) regulate RhoA activation by sequestering GEF-H1 (see pathway on the right). Because Bves regulates TJ formation, we hypothesize that Bves can also modulate levels of MLC-p.
